Left side:
- (E)-4-coumarate [trans-4-coumarate]: CHEBI:12876; formula C9H7O3, charge -1; SMILES O=C([O-])/C=C/c1ccc(O)cc1
- UDP-alpha-D-glucose [UDP-α-D-glucose(2−)]: CHEBI:58885; formula C15H22N2O17P2, charge -2; SMILES O=c1ccn([C@@H]2O[C@H](COP(=O)([O-])OP(=O)([O-])O[C@H]3O[C@H](CO)[C@@H](O)[C@H](O)[C@H]3O)[C@@H](O)[C@H]2O)c(=O)[nH]1
Right side:
- 1-O-[(E)-4-coumaroyl]-beta-D-glucose [1-O-(4-coumaroyl)-β-D-glucose]: CHEBI:71498; formula C15H18O8, charge 0; SMILES O=C(/C=C/c1ccc(O)cc1)O[C@@H]1O[C@H](CO)[C@@H](O)[C@H](O)[C@H]1O
- UDP [UDP(3−)]: CHEBI:58223; formula C9H11N2O12P2, charge -3; SMILES O=c1ccn([C@@H]2O[C@H](COP(=O)([O-])OP(=O)([O-])[O-])[C@@H](O)[C@H]2O)c(=O)[nH]1
Reaction SMILES (left to right): O=C([O-])/C=C/C1=CC=C(O)C=C1.O=C1C=CN([C@@H]2O[C@H](COP(=O)([O-])OP(=O)([O-])O[C@H]3O[C@H](CO)[C@@H](O)[C@H](O)[C@H]3O)[C@@H](O)[C@H]2O)C(=O)N1>>O=C(/C=C/C1=CC=C(O)C=C1)O[C@@H]1O[C@H](CO)[C@@H](O)[C@H](O)[C@H]1O.O=C1C=CN([C@@H]2O[C@H](COP(=O)([O-])OP(=O)([O-])[O-])[C@@H](O)[C@H]2O)C(=O)N1
Status: approved, chemically balanced.

Enzymes curated in Swiss-Prot (2 proteins, 1 organisms):
- Punica granatum (Pomegranate): UGT84A24, Gallate 1-beta-glucosyltransferase 84A24 (A0A193AU77; experimental; PMID:27227328); UGT84A23, Gallate 1-beta-glucosyltransferase 84A23 (A0A193AUF6; experimental; PMID:27227328)

Literature: PMID:11042211

These participants make up RHEA:57472: (E)-4-coumarate + UDP-alpha-D-glucose = 1-O-[(E)-4-coumaroyl]-beta-D-glucose + UDP
